# PGD (phosphogluconate dehydrogenase)

Organism: Homo sapiens
Source: PhosphoSitePlus regulatory sites

Modified sites with a known effect (1):
- Y481 phosphorylation: GTVSSSSyNA_____ | function: enzymatic activity, induced | process: carcinogenesis, induced; cell growth, induced; transcription, induced | note: phosphorylation of this site increases NADP+ binding affinity of 6PGD;  required for ROS detoxification and tumor cell survival upon IR treatment ;  promotes DNA synthesis | PMID 30824700

Protein type: Carbohydrate Metabolism - pentose phosphate pathway; EC 1.1.1.44; Other Amino Acids Metabolism - glutathione; Oxidoreductase
UniProt: P52209
